Hypoxia-invoked response of the glycolysis gene network
Massive transcriptional start site analysis of human genes in hypoxia cells. Katsuya Tsuchihara, et al. Nucleic Acids Res. 2009 Apr;37(7):2249-2263. PMC2673422, Figure 6

Hypoxia-invoked response of the glycolysis gene network. Expression of glycolysis-enhancing enzymes (masked with pale pink) was up-regulated while that of glycolysis-suppressing enzymes (masked with pale blue) was down-regulated. Human genes assigned to the glycolysis pathway map of the KEGG database were selected, and TSS-tag numbers of the corresponding genes were evaluated. Red bars and blue bars represent TSS-tag ppm in normoxia and hypoxia respectively. Fold induction for each of the genes is shown in Supplementary Table 11. Genes included in the list of the ‘hypoxia-induced’ 120 genes are highlighted by green boxes. Note that, since we used the stricter criteria for selecting hypoxia-induced genes (>10 p.p.m., >5-fold induction), many of the genes belonging to this pathway are not directly included in the list, though they showed inductions at least to some extent.

Possible Homo sapiens genes, matched automatically to the figure's text: GPI, HK2, GCK, FBP1, FBP2, PFKL, PFKM, PFKP, PFKFB3, ALDOA, ALDOB, ALDOC, TPI1, GAPDH, ACYP1, ACYP2, PGK1, PGK2, PGAM2, PGAM1, ENO1, ENO2, PKLR
